PI3K/AKT/mT0R signaling pathway
Targeting the PI3K/AKT/mTOR Signaling Axis in Children with Hematologic Malignancies. David Barrett, et al. Paediatr Drugs. ;14(5):299-316. PMC4214862, F1

PI3K/AKT/mT0R signaling pathway. Growth factor or ligand binding to a receptor tyrosine kinase, including IGF-1R, PDGFR, or EGFR, leads to activation of IRS-1 which upregulates and activates PI3K by removing the inhibition of the regulatory (p85) subunit on the catalytic subunit (p110). PI3K can also be directly activated by RTK or RAS. After activation, PI3K phosphorylates PIP2 to make PIP3. PIP3 recruits PDK1 and AKT to the cell membrane. PDK1 and mTORC2 phosphorylate and activate AKT. PTEN negatively regulates AKT activation by converting PIP3 to PIP2. Activated AKT can regulate cell growth and protein synthesis by activating mTORC1 through TSC1/2. AKT can stimulate cell-cycle progression by modulating cell-cycle inhibitors (p27kip1 through FOXO and GSK3) and cell-cycle stimulators (cyclin D1 and c-Myc). AKT can also regulate programmed cell death by inhibition of FasL, BIM, or BAD, and by degradation of p53 through MDM2. mTOR can form two distinct complexes, mTORCI and mTORC2. mTORCI is composed of mTOR, GβL, Mlst8, PRAS40, and raptor. mTORC2 is composed of mTOR, GβL, mSIN1, and Rictor. mTORCI can regulate protein synthesis and cell-cycle progression through phosphorylating p70S6 kinase (S6K1) and 4E-BP1. mTORCI also facilitates the elimination of the p27kip1 through interactions with p34cdc2, allowing cell-cycle progression by cdks which can phosphorylate Rb. Arrows represent activation. Lines with circles represent inhibition. 4E-BP1 = elF4E binding protein; BAD = BCL-2-associated death promoter; BIM = BCL-2-interacting mediator of cell death; cdks = cyclin-dependent kinases; EGFR = epidermal growth factor receptor; elF = eukaryotic initiation factor; FasL = fas ligand; FOXO = Forkhead box O proteins; GSK3 = glycogen synthase kinase 3; GβL = G protein β subunit-like; IGF-1R = insulin-like growth factor-1 receptor; IRS-1 = insulin receptor substrate-1 ; KIDM2 = mouse double minute 2; Mlst8 = mammalian lethal with sec-13; mSIN1 = mammalian stress-activated protein kinase-interaction protein 1; mTOR = mammalian target of rapamycin; p27kip1 = cyclin-dependent kinase inhibitor kip1; p34cdc2 = cyclin-dependent controlling kinase p34; PDGFR = platelet-derived growth factor receptor; PDK1 = phosphoinositide-dependent protein kinase 1; PI3K = phosphatidylinositiol 3-kinase; PIP2 = phosphatidylinositol-4,5-biphosphate; PIP3 = phosphatidylinositol-3,4, 5-triphosphate; PRAS40 = proline-rich AKT substrate of 40 kDa; PROTOR/PRR5 = protein observed with Rictor-1/Proline-rich protein 5; PTEN = phosphatase and tensin homologue deleted on chromosome 10; RAS = a GTPase; Rb = retinoblastoma protein; RTK = receptor tyrosine kinase; TSC1/2 = tuberous sclerosis 1/2 complex.

Text mining of the figure suggests these Homo sapiens genes: RICTOR, PDK1, MTOR, PTEN, BAD, MDM2, TSC2, TSC1, CCND1, EIF4E, ELF3
Text mining of the figure suggests these Mus musculus genes: Rictor, Pdk1, Mtor, Pten, ras, Bad, Mdm2, Tsc2, Tsc1, Ccnd1, Myc, Fasl, Eif4e, Elf3
